Integrin-mediated first signal for inflammasome-activation in intestinal epithelial cells
Integrin-mediated first signal for inflammasome-activation in intestinal epithelial cells. Josephine Thinwa, et al. J Immunol. ;193(3):1373-1382. PMC4174679, F8

Invasin binding to β1 integrins on epithelial cells triggers a signaling cascade involving focal adhesion proteins including FAK followed by the activation of the Rho GTPase Rac 1. Activation of the focal adhesion complex ultimately leads to IL-18 gene expression. This integrin signaling pathway coupled with TTSS translocon-mediated pore-formation leads to the activation of the NLRP3 inflammasome and the secretion of IL-18. This signaling cascade is potently inhibited by the activity of the virulence factors YopH and YopE during infection with wild type Yersinia enterocolitica.

Text mining of the figure suggests these Homo sapiens genes: PTK2, RHOG, IL18, NLRP3, RAC3, RAC1, RAC2
